MNXR155749: Digalactosyl-diacylglycerol galactohydrolase (20:5(5Z,8Z,11Z,14Z,17Z)/20:5(5Z,8Z,11Z,14Z,17Z))

Reaction: Digalactosyl-diacylglycerol(20:5(5Z,8Z,11Z,14Z,17Z)/20:5(5Z,8Z,11Z,14Z,17Z)) + H2O = 1,2-Diacyl-3-O-galactosyl-sn-glycerol(20:5(5Z,8Z,11Z,14Z,17Z)/20:5(5Z,8Z,11Z,14Z,17Z)) + D-Galactose
Not balanced or not checked.
Compounds:
- Digalactosyl-diacylglycerol(20:5(5Z,8Z,11Z,14Z,17Z)/20:5(5Z,8Z,11Z,14Z,17Z)) (MNXM1092843; biggM:dgdg205n3)
- H2O (WATER; mnx:WATER), H2O, charge 0, SMILES [H]O[H]
- 1,2-Diacyl-3-O-galactosyl-sn-glycerol(20:5(5Z,8Z,11Z,14Z,17Z)/20:5(5Z,8Z,11Z,14Z,17Z)) (MNXM1093376; biggM:mgdg205n3)
- D-Galactose (MNXM1364488; biggM:gal), C6H12O6, charge 0, SMILES OC[C@H]1O[C@H](O)[C@H](O)[C@@H](O)[C@H]1O

The same reaction in each source database:
- BiGG DGDGGH_EPA_EPA_c (Digalactosyl-diacylglycerol galactohydrolase (20:5(5Z,8Z,11Z,14Z,17Z)/20:5(5Z,8Z,11Z,14Z,17Z))): D-Galactose + 1,2-Diacyl-3-O-galactosyl-sn-glycerol(20:5(5Z,8Z,11Z,14Z,17Z)/20:5(5Z,8Z,11Z,14Z,17Z)) = H2O H2O + Digalactosyl-diacylglycerol(20:5(5Z,8Z,11Z,14Z,17Z)/20:5(5Z,8Z,11Z,14Z,17Z))
